Pathway figure: Endoplasmic Reticulum Stress Response in Male Reproductive Physiology and Pathology: A Review
Paper: The Role of Endoplasmic Reticulum Stress Response in Male Reproductive Physiology and Pathology: A Review. Keshab Kumar Karna, et al. World J Mens Health. 2020 Oct;38(4):484-494. PMC7502313, F1
Automatic matches of the figure's words to Homo sapiens gene names (unchecked): ATF6, TRAF2, XBP1, EIF2A, ATF4, BCL2, AN

Caption: . Endoplasmic reticulum (ER) stress induces the unfolded protein response signaling by three types of ER stress sensors: inositol-requiring enzyme 1 (IRE1), protein kinase RNA-like ER kinase (PERK) and activating transcription factor 6 (ATF6). Misfolded proteins sequestrate glucose-regulated protein 78 kDa (Grp78), thus allowing activation of three ER membrane-associated proteins. Activated IRE1 cleaves X box-binding protein 1 (XBP1) mRNA to a spliced form (XBP1s) that is translated to gene sets involved in ER-associated protein degradation (ERAD), ER chaperones, lipid biosynthesis and glycosylation. Along with selective XBP1 mRNA splicing, other mRNA are degraded through regulated IRE1-dependent decay (RIDD). In addition, IRE1 activates c-Jun N-treminal kinase (JNK) and p38 by IRE1-tumor necrosis factor receptor associated factor 2 (TRAF2)-apoptotic signaling kinase-1 (ASK1) complex and induce apoptosis by inhibiting anti-apoptotic proteins. Activation of PERK phosphorylates eukaryotic translation initiator factor 2α (eIF2α), selective induction of ATF4 and its downstream protein C/EBP homologous protein (CHOP), resulting in apoptosis. This pathway is negatively regulated by a phosphate complex protein phosphate 1c (PP1c) and stress-induced regulatory subunit DNA damage-inducible protein 34 kDA (GADD34). In addition PERK also activates nuclear factor erythroid 2-related factor 2 (NRF2), which induce antioxidant responses. ATF6 is translocated into golgi where it is cleaved by the site 1 and site 2 protease to release the transcription factor that regulates chaperones expression, transcription of genes with an ER stress response elements (ERSE), ERAD and CHOP.
